Organism: Trichormus variabilis (strain ATCC 29413 / PCC 7937) (Anabaena variabilis)

Member: tRNA (guanine-N(7)-)-methyltransferase, gene trmB (Ava_4784), UniProt Q3M3Q5, EC 2.1.1.33
  guanosine(46) in tRNA + S-adenosyl-L-methionine = N(7)-methylguanosine(46) in tRNA + S-adenosyl-L-homocysteine [RHEA:42708]
  Evidence for the pathway: by sequence model

Pathway: N(7)-methylguanine-tRNA biosynthesis (trna modification) in Trichormus variabilis (strain ATCC 29413 / PCC 7937) (Anabaena variabilis).
